Transcription factor: BMAL2 (basic helix-loop-helix ARNT like 2)
Species: Homo sapiens
Database: CollecTRI
Content: signed transcription factor to target gene interactions collected from curated and text-mined resources

Activated targets (3):
- SERPINE1 (serpin family E member 1): ExTRI, GEREDB, TRRUST; PMID 11018023, 11795300, 12055078, 12738229, 19168071, 22198637
- BHLHE40 (basic helix-loop-helix family member e40): Pavlidis2021; PMID 14672706
- BHLHE41 (basic helix-loop-helix family member e41): ExTRI, GEREDB; PMID 15147242, 16685415

Targets with no sign in the literature, counted as activated by default (6):
- IL21 (interleukin 21): ExTRI; PMID 24520124
- PER2 (period circadian regulator 2): ExTRI; PMID 19168071, 19605937
- SGCA (sarcoglycan alpha): ExTRI; PMID 19605937
- PER1 (period circadian regulator 1): ExTRI; PMID 19605937
- MCL1 (MCL1 apoptosis regulator, BCL2 family member): ExTRI; PMID 17848551
- TSPOAP1 (TSPO associated protein 1): ExTRI; PMID 11795300
